MNXR191799: reaction in the MetaNetX namespace

Reaction: 2 an oxidized adrenodoxin + 11-deoxycortisol + H2O = 2 H(+) + 17alpha-hydroxyprogesterone + O2 + 2 a reduced  adrenodoxin
Mass and charge balanced.

The same reaction in each source database:
- ModelSEED rxn44375: O2 + 2 H+ + 17alpha-Hydroxyprogesterone + 2 Reduced-adrenal-ferredoxins = H2O + Cortodoxone + 2 Oxidized-adrenal-ferredoxins
